Rubber (cpd12077) in ModelSEED biochemistry

formula C5H8R2, charge 0, mass 70.0

Synonyms: Rubber (all-cis); Rubber particle

KEGG C02321

Formed in:
- Isopentenyldiphosphate + poly-cis-Polyprenyl diphosphate <=> PPi + Rubber (rxn06529, EC 2.5.1.20)
- Isopentenyldiphosphate <=> PPi + H+ + Rubber (rxn15434, EC 2.5.1.20)